alpha,alpha'-Trehalose 6,6'-bismycolate (cpd02725) in ModelSEED biochemistry

formula C76H142O15, charge 0, mass 1294.0; SMILES CCCCCC/C=C/CCCCCCCC(O)C(CCCCCCCCCCCCCC)C(=O)OC[C@H]1O[C@H](O[C@H]2O[C@H](COC(=O)C(CCCCCCCCCCCCCC)C(O)CCCCCCC/C=C/CCCCCC)[C@@H](O)[C@H](O)[C@H]2O)[C@H](O)[C@@H](O)[C@@H]1O; InChIKey VTTNQXWXPJHFRB-DJPNOUAQSA-N

Synonyms: 6-O-[(11E)-3-hydroxy-2-tetradecyloctadec-11-enoyl]-alpha-D-glucopyranosyl 6-O-[(11E)-3-hydroxy-2-tetradecyloctadec-11-enoyl]-alpha-D-glucopyranoside; alpha, alpha'-trehalose 6,6'-bismycolate; trehalose 6,6'-dimycolate

KEGG C04465; MetaCyc ALPHAALPHA-TREHALOSE-66-BISMYCOLATE; ChEBI 18195

Formed in:
- 2 alpha,alpha'-Trehalose 6-mycolate <=> TRHL + alpha,alpha'-Trehalose 6,6'-bismycolate (rxn05015, EC 2.3.1.122, EC-2.3.1.122)
- 2 CPD1G-1344 => TRHL + alpha,alpha'-Trehalose 6,6'-bismycolate (rxn48575)